EC 1.14.11.54: mRNA N(1)-methyladenine demethylase

Reaction catalysed:
- an N(1)-methyladenosine in mRNA + 2-oxoglutarate + O2 = an adenosine in mRNA + formaldehyde + succinate + CO2
Other names: ALKBH3
Comments:
- Catalyzes oxidative demethylation of mRNA N(1)-methyladenine.
- The enzyme is also involved in alkylation repair in DNA.
Class: Oxidoreductases (EC 1.-.-.-) > Acting on paired donors, with incorporation or reduction of molecular oxygen. The oxygen incorporated need not be derived from O2 (EC 1.14.-.-) > With 2-oxoglutarate as one donor, and incorporation of one atom each of oxygen into both donors (EC 1.14.11.-)
Rhea reactions: an N(1)-methyladenosine in mRNA + 2-oxoglutarate + O2 = an adenosine in mRNA + formaldehyde + succinate + CO2 (RHEA:49516)
Cofactors recorded on its proteins: Fe(2+) (4)

Swiss-Prot proteins (4 in 4 organisms):
- Bos taurus (Bovine): ALKBH3 (Q32L00)
- Homo sapiens (Human): ALKBH3 (Q96Q83)
- Mus musculus (Mouse): Alkbh3 (Q8K1E6)
- Rattus norvegicus (Rat): Alkbh3 (Q5XIC8)
